# gem associated protein 8
KEGG ortholog K13136
Symbol: GEMIN8

## Functional classification
- KEGG Orthology (KO) > Brite Hierarchies > Protein families: genetic information processing > Spliceosome
- Spliceosome > Other splicing related proteins > Proteins involved in snRNP biogenesis > SMN complex factors

## Genes in model organisms
- Homo sapiens (human): GEMIN8
- Mus musculus (house mouse): Gemin8
- Caenorhabditis elegans (nematode): F10E9.5
- Rattus norvegicus (rat): Gemin8
- Danio rerio (zebrafish): gemin8

## References
- Carissimi C et al. Gemin8 is required for the architecture and function of the survival motor neuron complex. J Biol Chem 281:37009-16 (2006) doi:10.1074/jbc.M607505200
